a mix-linked (1->3/1->4)-beta-D-xylan (cpd45040) in ModelSEED biochemistry

formula C20H32O17R2, charge 0; SMILES *O[C@@H]1OC[C@@H](O[C@@H]2OC[C@@H](O)[C@H](O[C@@H]3OC[C@@H](O[C@@H]4OC[C@@H](O*)[C@H](O)[C@H]4O)[C@H](O)[C@H]3O)[C@H]2O)[C@H](O)[C@H]1O

Synonyms: (beta-1->3/beta1->4)-linked D-xylan; a mix-linked (beta-1->3/beta1->4)-D-xylan; rhodymenan; xylan type Xm

MetaCyc 13-14-Mixed-Xylan

Consumed in:
- H2O + a mix-linked (1->3/1->4)-beta-D-xylan <=> beta-D-xylosyl-(1->4)-beta-D-xylosyl-(1->3)-beta-D-xylosyl-(1->4)-D-xylose (rxn57483)
- H2O + a mix-linked (1->3/1->4)-beta-D-xylan <=> a beta-D-xylosyl-(1->3)-beta-D-xylosyl-(1->4)-(D-xylose)n (rxn58002)
- H2O + a mix-linked (1->3/1->4)-beta-D-xylan <=> beta-D-xylosyl-(1->3)-beta-D-xylosyl-(1->4)-D-xylose (rxn60173)